MNXR109330: R05119

Reaction: NADH + 2 H(+) + 3-butynoate = but-3-ynal + NAD(+) + H2O
Mass and charge balanced.
Compounds:
- NADH (MNXM10; chebi:57945), C21H27N7O14P2, charge -2, SMILES NC(=O)C1=CN([C@@H]2O[C@H](COP(=O)([O-])OP(=O)([O-])OC[C@H]3O[C@@H](N4C=NC5=C4N=CN=C5N)[C@H](O)[C@@H]3O)[C@@H](O)[C@H]2O)C=CC1
- H(+) (MNXM1; mnx:PROTON), H, charge 1, SMILES [H+]
- 3-butynoate (MNXM3479; chebi:62211), C4H3O2, charge -1, SMILES C#CCC(=O)[O-]
- but-3-ynal (MNXM2644; chebi:28180), C4H4O, charge 0, SMILES C#CCC=O
- NAD(+) (MNXM8; chebi:57540), C21H26N7O14P2, charge -1, SMILES NC(=O)C1=CC=C[N+]([C@@H]2O[C@H](COP(=O)([O-])OP(=O)([O-])OC[C@H]3O[C@@H](N4C=NC5=C4N=CN=C5N)[C@H](O)[C@@H]3O)[C@@H](O)[C@H]2O)=C1
- H2O (WATER; mnx:WATER), H2O, charge 0, SMILES [H]O[H]
EC numbers: 1.2.1.3 (aldehyde dehydrogenase (NAD(+)))

The same reaction in each source database:
- KEGG R05119: 3-Butyn-1-al + NAD+ + H2O <=> 3-Butynoate + NADH + H+
- Rhea 31259: but-3-ynal + NAD(+) + H2O = 3-butynoate + NADH + 2 H(+)
- ModelSEED rxn03468 (R05119; 3-Butyn-1-al:NAD+ oxidoreductase): H2O + NAD + 3-Butyn-1-al = NADH + 2 H+ + 3-Butynoate
- ModelSEED rxn33160 (3-Butyn-1-al:NAD+ oxidoreductase; rxn867_m): H2O + NAD + 3-Butyn-1-al = NADH + 2 H+ + 3-Butynoate
- ModelSEED rxn33206 (3-Butyn-1-al:NAD+ oxidoreductase; rxn867_p): H2O + NAD + 3-Butyn-1-al = NADH + 2 H+ + 3-Butynoate
